Organism: Sus scrofa (Pig)

Member: Cholesterol side-chain cleavage enzyme, mitochondrial, gene CYP11A1, UniProt P10612, EC 1.14.15.6
  6 reduced [adrenodoxin] + cholesterol + 3 O2 + 6 H(+) => 4-methylpentanal + pregnenolone + 6 oxidized [adrenodoxin] + 4 H2O [RHEA:35739] PMID:1773895, PMID:2039527
  2 reduced [adrenodoxin] + cholesterol + O2 + 2 H(+) => (22R)-hydroxycholesterol + 2 oxidized [adrenodoxin] + H2O [RHEA:34335]
  (22R)-hydroxycholesterol + 2 reduced [adrenodoxin] + O2 + 2 H(+) => (20R,22R)-20,22-dihydroxycholesterol + 2 oxidized [adrenodoxin] + H2O [RHEA:34339]
  (20R,22R)-20,22-dihydroxycholesterol + 2 reduced [adrenodoxin] + O2 + 2 H(+) => 4-methylpentanal + pregnenolone + 2 oxidized [adrenodoxin] + 2 H2O [RHEA:34343]
  Cofactors: heme
  Location: Mitochondrion inner membrane; Peripheral membrane protein
  Evidence for the pathway: by similarity
Member: Lysosomal acid glucosylceramidase, gene GBA1, UniProt Q70KH2, EC 3.2.1.45, 2.4.1.-, 3.2.1.-, 3.2.1.46
  a beta-D-glucosyl-(1<->1')-N-acylsphing-4-enine + H2O => an N-acylsphing-4-enine + D-glucose [RHEA:13269]
  a beta-D-galactosyl-(1<->1')-N-acylsphing-4-enine + H2O => D-galactose + an N-acylsphing-4-enine [RHEA:14297]
  cholesteryl 3-beta-D-glucoside + H2O => cholesterol + D-glucose [RHEA:11956]
  a beta-D-glucosyl-(1<->1')-N-acylsphing-4-enine + cholesterol <=> cholesteryl 3-beta-D-glucoside + an N-acylsphing-4-enine [RHEA:58264]
  beta-D-glucosyl-N-(9Z-octadecenoyl)-sphing-4E-enine + cholesterol <=> N-(9Z-octadecenoyl)-sphing-4-enine + cholesteryl 3-beta-D-glucoside [RHEA:58324]
  beta-D-glucosyl-N-octanoylsphing-4E-enine + cholesterol <=> N-octanoylsphing-4-enine + cholesteryl 3-beta-D-glucoside [RHEA:70303]
  beta-D-glucosyl-N-dodecanoylsphing-4-enine + cholesterol <=> N-dodecanoylsphing-4-enine + cholesteryl 3-beta-D-glucoside [RHEA:70307]
  beta-D-glucosyl-(1<->1)-N-octadecanoylsphing-4-enine + cholesterol <=> cholesteryl 3-beta-D-glucoside + N-octadecanoylsphing-4-enine [RHEA:70311]
  beta-D-glucosyl-(1<->1')-N-(15Z-tetracosenoyl)-sphing-4-enine + cholesterol <=> N-(15Z-tetracosenoyl)-sphing-4-enine + cholesteryl 3-beta-D-glucoside [RHEA:70315]
  a beta-D-galactosyl-(1<->1')-N-acylsphing-4-enine + cholesterol <=> cholesteryl 3-beta-D-galactoside + an N-acylsphing-4-enine [RHEA:70235]
  1-(beta-D-galactosyl)-N-dodecanoylsphing-4-enine + cholesterol <=> cholesteryl 3-beta-D-galactoside + N-dodecanoylsphing-4-enine [RHEA:70255]
  a beta-D-xylosyl-(1<->1')-N-acylsphing-4-enine + cholesterol => cholesteryl 3-beta-D-xyloside + an N-acylsphing-4-enine [RHEA:70239]
  beta-D-xylosyl-(1<->1')-N-(9Z-octadecenoyl)-sphing-4-enine + cholesterol => cholesteryl 3-beta-D-xyloside + N-(9Z-octadecenoyl)-sphing-4-enine [RHEA:70251]
  Location: Lysosome membrane; Peripheral membrane protein; Lumenal side
  Function: Glucosylceramidase that catalyzes, within the lysosomal compartment, the hydrolysis of glucosylceramides/GlcCers (such as beta-D-glucosyl-(1<->1')-N-acylsphing-4-enine) into free ceramides (such as N-acylsphing-4-enine) and glucose. Plays a central role in the degradation of complex lipids and the turnover of cellular membranes. Through the production of ceramides, participates in the PKC-activated salvage pathway of ceramide formation. Catalyzes the glucosylation of cholesterol, through a transglucosylation reaction where glucose is transferred from GlcCer to cholesterol. GlcCer containing mono-unsaturated fatty acids (such as beta-D-glucosyl-N-(9Z-octadecenoyl)-sphing-4-enine) are preferred as glucose donors for cholesterol glucosylation when compared with GlcCer containing same chain length of saturated fatty acids (such as beta-D-glucosyl-N-octadecanoyl-sphing-4-enine). Under specific conditions, may alternatively catalyze the reverse reaction, transferring glucose from cholesteryl 3-beta-D-glucoside to ceramide. Can also hydrolyze cholesteryl 3-beta-D-glucoside producing glucose and cholesterol. Catalyzes the hydrolysis of galactosylceramides/GalCers (such as beta-D-galactosyl-(1<->1')-N-acylsphing-4-enine), as well as the transfer of galactose between GalCers and cholesterol in vitro, but with lower activity than with GlcCers. Contrary to GlcCer and GalCer, xylosylceramide/XylCer (such as beta-D-xyosyl-(1<->1')-N-acylsphing-4-enine) is not a good substrate for hydrolysis, however it is a good xylose donor for transxylosylation activity to form cholesteryl 3-beta-D-xyloside.
  Evidence for the pathway: by similarity
Member: Steroidogenic acute regulatory protein, mitochondrial, gene STAR, UniProt Q28996
  cholesterol(in) = cholesterol(out) [RHEA:39747]
  Location: Mitochondrion outer membrane. Mitochondrion matrix
  Function: Plays a key role in steroid hormone synthesis by enhancing the metabolism of cholesterol into pregnenolone. Mediates the transfer of cholesterol from the outer mitochondrial membrane to the inner mitochondrial membrane where it is cleaved to pregnenolone (By similarity).
  Evidence for the pathway: by similarity

Pathway: cholesterol metabolism (steroid metabolism) in Sus scrofa (Pig).
